Valine, leucine and isoleucine metabolism in Clostridioides difficile 630
Subsystem of Larocque2014 - Metabolic reconstruction of Clostridium difficile pathogenic strain 630 (iMLTC806cdf) (BioModels MODEL1409240004), a genome-scale metabolic model of Clostridioides difficile 630. It holds 18 reactions.

reaction | equation | compartment | EC | gene rule | PMID
leucine transaminase | 2-oxoglutarate + L-valine => L-glutamate + 2-oxoisovalerate | cytosol | 2.6.1.42 | - | -
2-isopropylmalate synthase | acetyl-CoA + H2O + 2-oxoisovalerate => CoA + (2S)-2-isopropylmalate | cytosol | 2.3.3.13 | - | -
2-Isopropylmalate hydro-lyase(step 1) | (2S)-2-isopropylmalate => H2O + 2-isopropylmaleate | cytosol | 4.2.1.33 | - | -
2-Isopropylmalate hydro-lyase(step 2) | H2O + 2-isopropylmaleate => (2R,3S)-3-isopropylmalate | cytosol | 4.2.1.33 | - | -
3-isopropylmalate dehydrogenase(step1) | NAD+ + (2R,3S)-3-isopropylmalate => NADH + H+ + (2S)-2-isopropyl-3-oxosuccinate | cytosol | 1.1.1.85 | - | -
3-isopropylmalate dehydrogenase(step2) | (2S)-2-isopropyl-3-oxosuccinate => CO2 + 4-methyl-2-oxopentanoate | cytosol | 1.1.1.85 | - | -
(3S)-3-Methyl-2-oxopentanoate carboxy-lyase | H+ + 2-oxoisovalerate => CO2 + isobutanal | cytosol | 4.1.1.72 | - | -
isobutanal hydrogenase | NADH + H+ + isobutanal => NAD+ + isobutanol | cytosol | 1.1.1.1 | - | -
L-valine:pyruvate aminotransferase | pyruvate + L-valine => 2-oxoisovalerate + L-alanine | cytosol | 2.6.1.66 | - | -
2-methylbutanoyl-CoA:FAD 2,3-oxidoreductase | FAD + 2-methylbutanoyl-CoA => FADH2 + (E)-2-methylcrotonoyl-CoA | cytosol | 1.3.99.12 | - | -
2-methylcrotonoyl-CoA hydro-lyase | H2O + (E)-2-methylcrotonoyl-CoA => 2-methyl-3-hydroxybutyryl-CoA | cytosol | 4.2.1.17 | - | -
2-methyl-3-hydroxybutyryl-CoA:NAD+ oxidoreductase | NAD+ + 2-methyl-3-hydroxybutyryl-CoA => NADH + H+ + 2-methylacetoacetyl-CoA | cytosol | 1.1.1.178 | - | -
propanoyl-CoA : acetyl-CoA acetyltransferase | CoA + 2-methylacetoacetyl-CoA => acetyl-CoA + propanoyl-CoA | cytosol | 2.3.1.9 | - | -
2-methyl-3-oxopropanoate:NAD+ oxidoreductase | CoA + NAD+ + 2-methyl-3-oxopropanoate <=> CO2 + NADH + H+ + propanoyl-CoA | cytosol | 1.2.1.27 | - | -
propanoyl-CoA:formate C-propanoyltransferase | CoA + 2-oxobutanoate <=> formate + propanoyl-CoA | cytosol | 2.3.1.54 | - | -
pyruvate:2-oxobutanoate acetaldehydetransferase | pyruvate + 2-oxobutanoate => CO2 + 2-aceto-2-hydroxy-butanoate | cytosol | 2.2.1.6 | - | -
2-aceto-2-hydroxybutanoate oxidoreductase | H+ + NADPH + 2-aceto-2-hydroxy-butanoate => NADP+ + 2,3-dihydroxy-3-methylvalerate | cytosol | 1.1.1.86 | - | -
2,3-dihydroxy-3-methylvalerate dehydratase | 2,3-dihydroxy-3-methylvalerate => H2O + (S)-3-methyl-2-oxopentanoate | cytosol | 4.2.1.9 | - | -